Organism: Moorella thermoacetica (strain ATCC 39073 / JCM 9320)

Sub-pathway: L-histidine from 5-phospho-alpha-D-ribose 1-diphosphate
Step 1 of 9: ATP phosphoribosyltransferase, gene hisG (Moth_2036), UniProt Q2RGV7, EC 2.4.2.17
  1-(5-phospho-beta-D-ribosyl)-ATP + diphosphate = 5-phospho-alpha-D-ribose 1-diphosphate + ATP [RHEA:18473]
  Location: Cytoplasm
  Evidence for the pathway: by sequence model
Step 1 of 9: ATP phosphoribosyltransferase regulatory subunit, gene hisZ (Moth_2037), UniProt Q2RGV6
  Location: Cytoplasm
  Function: Required for the first step of histidine biosynthesis. May allow the feedback regulation of ATP phosphoribosyltransferase activity by histidine.
  Evidence for the pathway: by sequence model
Step 4 of 9: 1-(5-phosphoribosyl)-5-[(5-phosphoribosylamino)methylideneamino] imidazole-4-carboxamide isomerase, gene hisA (Moth_2032), UniProt Q2RGW1, EC 5.3.1.16
  1-(5-phospho-beta-D-ribosyl)-5-[(5-phospho-beta-D-ribosylamino)methylideneamino]imidazole-4-carboxamide = 5-[(5-phospho-1-deoxy-D-ribulos-1-ylimino)methylamino]-1-(5-phospho-beta-D-ribosyl)imidazole-4-carboxamide [RHEA:15469]
  Location: Cytoplasm
  Evidence for the pathway: by sequence model
Step 5 of 9: Imidazole glycerol phosphate synthase subunit HisF, gene hisF (Moth_2031), UniProt Q2RGW2, EC 4.3.2.10
  5-[(5-phospho-1-deoxy-D-ribulos-1-ylimino)methylamino]-1-(5-phospho-beta-D-ribosyl)imidazole-4-carboxamide + L-glutamine = D-erythro-1-(imidazol-4-yl)glycerol 3-phosphate + 5-amino-1-(5-phospho-beta-D-ribosyl)imidazole-4-carboxamide + L-glutamate + H(+) [RHEA:24793]
  Location: Cytoplasm
  Evidence for the pathway: by sequence model
Step 5 of 9: Imidazole glycerol phosphate synthase subunit HisH, gene hisH (Moth_2033), UniProt Q2RGW0, EC 4.3.2.10, 3.5.1.2
  5-[(5-phospho-1-deoxy-D-ribulos-1-ylimino)methylamino]-1-(5-phospho-beta-D-ribosyl)imidazole-4-carboxamide + L-glutamine = D-erythro-1-(imidazol-4-yl)glycerol 3-phosphate + 5-amino-1-(5-phospho-beta-D-ribosyl)imidazole-4-carboxamide + L-glutamate + H(+) [RHEA:24793]
  L-glutamine + H2O = L-glutamate + NH4(+) [RHEA:15889]
  Location: Cytoplasm
  Function: IGPS catalyzes the conversion of PRFAR and glutamine to IGP, AICAR and glutamate. The HisH subunit catalyzes the hydrolysis of glutamine to glutamate and ammonia as part of the synthesis of IGP and AICAR. The resulting ammonia molecule is channeled to the active site of HisF.
  Evidence for the pathway: by sequence model
Step 6 of 9: Imidazoleglycerol-phosphate dehydratase, gene hisB (Moth_2034), UniProt Q2RGV9, EC 4.2.1.19
  D-erythro-1-(imidazol-4-yl)glycerol 3-phosphate = 3-(imidazol-4-yl)-2-oxopropyl phosphate + H2O [RHEA:11040]
  Location: Cytoplasm
  Evidence for the pathway: by sequence model
Step 7 of 9: Histidinol-phosphate aminotransferase, gene hisC (Moth_0515), UniProt Q2RL44, EC 2.6.1.9
  L-histidinol phosphate + 2-oxoglutarate = 3-(imidazol-4-yl)-2-oxopropyl phosphate + L-glutamate [RHEA:23744]
  Cofactors: pyridoxal 5'-phosphate
  Evidence for the pathway: by sequence model
Step 9 of 9: Histidinol dehydrogenase, gene hisD (Moth_2035), UniProt Q2RGV8, EC 1.1.1.23
  L-histidinol + 2 NAD(+) + H2O = L-histidine + 2 NADH + 3 H(+) [RHEA:20641]
  Cofactors: Zn(2+)
  Evidence for the pathway: by sequence model

Pathway: L-histidine biosynthesis (amino-acid biosynthesis) in Moorella thermoacetica (strain ATCC 39073 / JCM 9320).
